Category: Phosphodiesterases, 3',5'-cyclic nucleotide (PDEs)
Organism: Homo sapiens
Source: scConnect, family

Members (24):
- PDE10A, PDE11A, PDE1A, PDE1B, PDE1C, PDE2A, PDE3A, PDE3B, PDE4A, PDE4B, PDE4C, PDE4D, PDE5A, PDE6A, PDE6B, PDE6C, PDE6D, PDE6G, PDE6H, PDE7A, PDE7B, PDE8A, PDE8B, PDE9A